Thiamine diphosphate biosynthesis in Bartonella henselae (strain ATCC 49882 / DSM 28221 / CCUG 30454 / Houston 1) (Rochalimaea henselae)

Class: Cofactor biosynthesis

Member: Phosphomethylpyrimidine synthase, gene thiC (BH04910), UniProt Q6G477, EC 4.1.99.17
  5-amino-1-(5-phospho-beta-D-ribosyl)imidazole + S-adenosyl-L-methionine = 4-amino-2-methyl-5-(phosphooxymethyl)pyrimidine + CO + 5'-deoxyadenosine + formate + L-methionine + 3 H(+) [RHEA:24840]
  Cofactors: [4Fe-4S] cluster
  Evidence for the pathway: by sequence model
Member: Thiazole synthase, gene thiG (BH04880), UniProt Q6G480, EC 2.8.1.10
  [ThiS sulfur-carrier protein]-C-terminal-Gly-aminoethanethioate + 2-iminoacetate + 1-deoxy-D-xylulose 5-phosphate = [ThiS sulfur-carrier protein]-C-terminal Gly-Gly + 2-[(2R,5Z)-2-carboxy-4-methylthiazol-5(2H)-ylidene]ethyl phosphate + 2 H2O + H(+) [RHEA:26297]
  Location: Cytoplasm
  Function: Catalyzes the rearrangement of 1-deoxy-D-xylulose 5-phosphate (DXP) to produce the thiazole phosphate moiety of thiamine. Sulfur is provided by the thiocarboxylate moiety of the carrier protein ThiS. In vitro, sulfur can be provided by H(2)S.
  Evidence for the pathway: by sequence model
